Organism: Bordetella petrii (strain ATCC BAA-461 / DSM 12804 / CCUG 43448 / CIP 107267 / Se-1111R)

Member: Phosphate acyltransferase, gene plsX (Bpet1752), UniProt A9IIH2, EC 2.3.1.274
  a fatty acyl-[ACP] + phosphate = an acyl phosphate + holo-[ACP] [RHEA:42292]
  Location: Cytoplasm
  Function: Catalyzes the reversible formation of acyl-phosphate (acyl-PO(4)) from acyl-[acyl-carrier-protein] (acyl-ACP). This enzyme utilizes acyl-ACP as fatty acyl donor, but not acyl-CoA.
  Evidence for the pathway: by sequence model
Member: Glycerol-3-phosphate acyltransferase, gene plsY (Bpet2550), UniProt A9IP09, EC 2.3.1.275
  an acyl phosphate + sn-glycerol 3-phosphate = a 1-acyl-sn-glycero-3-phosphate + phosphate [RHEA:34075]
  Location: Cell inner membrane; Multi-pass membrane protein
  Function: Catalyzes the transfer of an acyl group from acyl-phosphate (acyl-PO(4)) to glycerol-3-phosphate (G3P) to form lysophosphatidic acid (LPA). This enzyme utilizes acyl-phosphate as fatty acyl donor, but not acyl-CoA or acyl-ACP.
  Evidence for the pathway: by sequence model

Pathway: phospholipid metabolism (lipid metabolism) in Bordetella petrii (strain ATCC BAA-461 / DSM 12804 / CCUG 43448 / CIP 107267 / Se-1111R).
